A KEGG ortholog group

[Functional classification]
- KEGG Orthology (KO) > Brite Hierarchies > Protein families: signaling and cellular processes > Secretion system
- Secretion system > Type VI secretion system > Imp/Vas secretion system core components

Name of this ortholog: type VI secretion system protein VasL
KEGG ortholog K11911
Symbol: vasL

[Cross-references]
- COG: COG3515
- TC: 3.A.23.1

[References]
- Filloux A et al. The bacterial type VI secretion machine: yet another player for protein transport across membranes. Microbiology 154:1570-83 (2008) doi:10.1099/mic.0.2008/016840-0
- Coulthurst SJ. The Type VI secretion system - a widespread and versatile cell targeting system. Res Microbiol 164:640-54 (2013) doi:10.1016/j.resmic.2013.03.017
